# Agtr2-Bdkrb2 complex
Organism: Rattus norvegicus
Source: CORUM 5.0

Subunits:
Agtr2
Bdkrb2